# axitinib
Type: chemical
Organism: Homo sapiens
Identifier: CHEBI:66910

Targets:
1. axitinib (chemical) down-regulates FLT1 by chemical inhibition. PMID 21297102
2. axitinib (chemical) down-regulates FLT4 by chemical inhibition. PMID 21297102
3. axitinib (chemical) down-regulates KDR by chemical inhibition. PMID 21297102
4. axitinib (chemical) down-regulates the activity of KDR by chemical inhibition. PMID 22037378
5. axitinib (chemical) down-regulates the activity of KIT by chemical inhibition. PMID 22037378
6. axitinib (chemical) down-regulates KIT by chemical inhibition. PMID 21297102
7. axitinib (chemical) down-regulates the activity of PDGFRA by chemical inhibition. PMID 22037378
8. axitinib (chemical) down-regulates PDGFRB by chemical inhibition. PMID 21297102
9. axitinib (chemical) down-regulates the activity of PDGFRB by chemical inhibition. PMID 22037378